SNAP23: pathway-derived functional interactions
Reactome functional interaction network. Organism: Homo sapiens.

- SNAP23 acts on and is acted on by [catalysis, same complex, shared input] STX4, VAMP2, VAMP7, VAMP8.
- SNAP23 is acted on by [activation] BTK, CD14, CD36, FGA, FGB, FGG, HMGB1, LY96, MYD88, S100A1, S100A8, S100A9, TIRAP, TLR1, TLR2, TLR4, TLR6.
- SNAP23 is acted on by [catalysis] CHUK, IKBKB, IKBKG.
- SNAP23 is functionally linked, without direction, to [same complex, shared input] VAMP3.
- SNAP23 is functionally linked, without direction, to [shared input] ASPSCR1, B2M, HLA-A, HLA-B, HLA-C, HLA-E, HLA-F, HLA-G, HLA-H, PDIA3, SLC2A4, STXBP3.